Organism: Homo sapiens
EC: 3.4.22.-
Location: Cytoplasmic
General function: Involved in calcium-dependent cysteine-type endopeptidase activity
Specific function: Probable non-lysosomal thiol-protease
Domains: Calpain_III (PF01067), Peptidase_C2 (PF00648)

Associated metabolites:
Calcium

Gene Ontology:
Component: intracellular; cell part
Function: cation binding; calcium-dependent cysteine-type endopeptidase activity; cysteine-type endopeptidase activity; endopeptidase activity; peptidase activity, acting on l-amino acid peptides; peptidase activity; calcium ion binding; hydrolase activity; catalytic activity; binding; metal ion binding; ion binding
Process: macromolecule metabolic process; metabolic process; protein metabolic process; proteolysis

References:
PMID 14702039, PMID 15815621, PMID 15489334, PMID 17974005, PMID 11675017

Protein: Calpain-13 (gene CAPN13, UniProt Q6MZZ7, HMDBP07542, locus 2p22-p21); also called CANP 13, Calcium-activated neutral proteinase 13